MetaCyc pathway: fluoroacetate and fluorothreonine biosynthesis

6 reactions in ModelSEED biochemistry, ordered through shared intermediates.

1. rxn16481 | S-adenosyl-L-methionine:fluoride adenosyltransferase | S-Adenosyl-L-methionine + F- <=> L-Methionine + 5'-Deoxy-5'-fluoroadenosine | EC 2.5.1.63
2. rxn22093 | 5'-deoxy-5'-fluoroadenosine phosphorylase | Phosphate + 5'-Deoxy-5'-fluoroadenosine <=> Adenine + 5-fluoro-5-deoxy-D-ribose-1-phosphate | EC 2.4.2.1; dG'0 2.0 +/- 1.6 kcal/mol (dGPredictor)
3. rxn22094 | 5-fluoro-5-deoxy-D-ribose-1-phosphate isomerase | 5-fluoro-5-deoxy-D-ribose-1-phosphate <=> (3R,4S)-5-fluoro-5-deoxy-d-ribulose-1-phosphate | EC 5.3.1.-; dG'0 -1.6 +/- 0.3 kcal/mol (eQuilibrator)
4. rxn22095 | 5-fluoro-5-deoxy-d-ribulose-1-phosphate aldolase | (3R,4S)-5-fluoro-5-deoxy-d-ribulose-1-phosphate <=> Glycerone-phosphate + Fluoroacetaldehyde | dG'0 2.0 +/- 0.4 kcal/mol (eQuilibrator)
5. rxn04951 | fluoroacetaldehyde:NAD+ oxidoreductase | H2O + NAD + Fluoroacetaldehyde => NADH + 2 H+ + HFA | EC 1.2.1.69; dG'0 -8.6 +/- 0.4 kcal/mol (eQuilibrator)
6. rxn05014 | fluoroacetaldehyde:L-threonine aldehydetransferase | L-Threonine + Fluoroacetaldehyde <=> Acetaldehyde + 4-Fluoro-L-threonine | EC 2.2.1.8; dG'0 2.4 +/- 0.7 kcal/mol (eQuilibrator)

Classes: Secondary Metabolite Biosynthesis